Increased, Reproductive Success leads to Increased, Population
Key event relationship 1215, AOP-Wiki
Upstream event: Increased, Reproductive Success
Downstream event: Increased, Population

Part of:
- 5-hydroxytryptamine transporter (5-HTT) inhibition leading to population increase (AOP 195)
- 5-hydroxytryptamine transporter inhibition leading to increased reproductive success and population increase (AOP 204)